Drug group: Prasterone
KEGG drug group DG00141

Class:
Hormonal agent
DG01590  Androgen receptor agonist
DG01605  Anabolic steroid

Members:
D08409  Prasterone (USAN/INN)  <US>
D01616  Sodium prasterone sulfate hydrate (JP18)

Comment:
ATC code: A14AA07 G03XX01
